Pathway figure: Enhanced production of Gamma-amino acid 3-amino-4-hydroxybenzoic acid by recombinant Corynebacterium glutamicum under oxygen limitation
Paper: Enhanced production of γ-amino acid 3-amino-4-hydroxybenzoic acid by recombinant Corynebacterium glutamicum under oxygen limitation. Hideo Kawaguchi, et al. Microb Cell Fact. 2021;20:228. PMC8697445, F5a
Text mining of the figure suggests these Homo sapiens genes: ATP8A2, WDTC1, MAL, MRTFA, TIRAP, PNMA1, GSTZ1, FBP1, FOLR1, FOLR2, FUBP1, RAB14, RASA1, RGS6, PAEP, PREP, PTPN22, DECR1, CIT, DHDDS, BRCA2, FANCD2, PSEN1, SHPK, KLK15, MTG1, APRT, MFAP1

Caption: Time course metabolomics of in the central metabolic pathway (a) and amino acid metabolism (b). Relative abundances of metabolic intermediates in recombinant C. glutamicum strain KT01 during 3-amino-4-hydroxybenzoic acid (3,4-AHBA) production under controlled dissolved oxygen (DO) levels at 0, 2.6, and 5.3 ppm using the DO-stat program in synthetic CGX II medium containing d-glucose as the sole carbon source are shown. The X-axis indicates cultivation time (h). For the profiling experiment, strain KT01 was grown under aerobic conditions until the late log phase in brain heart infusion medium, and the culture was then inoculated to an initial OD600 of 0.2 into CGX II medium containing d-glucose as the sole carbon source (40 g/L). The cells were harvested at 24, 48, and 72 h of cultivation and subsequently subjected to metabolome analysis. Data are presented as average ± standard deviation calculated from the results of triplicate individual experiments. N.D. not determined below the detection limit
